Organism: Homo sapiens
Source: CollecTRI2
Regulator class: DNA-binding transcription factor
Content: signed links from curated resources and from text mining of abstracts (ExTRI2); counts in brackets are statements of an increase or a decrease

Activated targets (43):
- CDK2 (cyclin dependent kinase 2): ExTRI2; PMID 7213386
- WNT7B (Wnt family member 7B): ExTRI2; PMID 29681511
- CD44 (CD44 molecule (IN blood group)): ExTRI2; PMID 27396340
- OMP (olfactory marker protein): ExTRI2; PMID 31758234
- NOTCH1 (notch receptor 1): ExTRI2 (2 up, 0 down); PMID 16103065, 17510983
- NEUROG1 (neurogenin 1): ExTRI2; PMID 25747816
- SIGLEC8 (sialic acid binding Ig like lectin 8): ExTRI2, Pavlidis2021 (6 up, 0 down); PMID 27154355
- TSC2 (TSC complex subunit 2): ExTRI2; PMID 26734657
- NEUROG2 (neurogenin 2): ExTRI2 (2 up, 0 down); PMID 26023283, 15655114, 25747816
- TGFB2 (transforming growth factor beta 2): ExTRI2; PMID 27396340
- PDGFRA (platelet derived growth factor receptor alpha): ExTRI2 (3 up, 2 down); PMID 32278722, 28806136, 27165742, 32331232
- HMGB1 (high mobility group box 1): ExTRI2; PMID 32245616
- CDC25C (cell division cycle 25C): Pavlidis2021; PMID 27165742
- RHOA (ras homolog family member A): ExTRI2 (3 up, 0 down); PMID 17951409
- DTX1 (deltex E3 ubiquitin ligase 1): ExTRI2; PMID 16103065
- S100B (S100 calcium binding protein B): ExTRI2; PMID 34615523
- GLP1R (glucagon like peptide 1 receptor): ExTRI2; PMID 37296356
- OR2C1 (olfactory receptor family 2 subfamily C member 1): ExTRI2; PMID 31758234
- CDK4 (cyclin dependent kinase 4): ExTRI2; PMID 7213386
- MMP1 (matrix metallopeptidase 1): ExTRI2; PMID 33833342
- NLRP3 (NLR family pyrin domain containing 3): ExTRI2; PMID 32245616
- SOX10 (SRY-box transcription factor 10): ExTRI2, GEREDB, Pavlidis2021 (6 up, 0 down); PMID 17098222, 20959288, 10719889, 29382710, 34385359
- LHX3 (LIM homeobox 3): ExTRI2; PMID 15655114
- GFAP (glial fibrillary acidic protein): ExTRI2, GEREDB (2 up, 2 down); PMID 14576772, 28989170, 17510983
- MBP (myelin basic protein): ExTRI2; PMID 28989170, 29049317, 29664021, 32331232, 35364735
- GNAL (G protein subunit alpha L): ExTRI2; PMID 31758234
- CDCA8 (cell division cycle associated 8): Pavlidis2021; PMID 27165742
- PIM1 (Pim-1 proto-oncogene, serine/threonine kinase): Pavlidis2021; PMID 27165742
- CDKN1B (cyclin dependent kinase inhibitor 1B): ExTRI2, GEREDB, Pavlidis2021 (6 up, 0 down); PMID 16554441
- NKX2-2 (NK2 homeobox 2): ExTRI2 (2 up, 0 down); PMID 26023283, 19772605, 17098222, 29049317
- GSDMD (gasdermin D): ExTRI2; PMID 32245616
- DCTN6 (dynactin subunit 6): ExTRI2 (2 up, 0 down); PMID 16554441
- ARHGAP8 (Rho GTPase activating protein 8): Pavlidis2021; PMID 17951409
- YAP1 (Yes1 associated transcriptional regulator): ExTRI2; PMID 31474569
- CHAT (choline O-acetyltransferase): ExTRI2; PMID 16537079
- CELF2 (CUGBP Elav-like family member 2): ExTRI2; PMID 37894405
- ADCY3 (adenylate cyclase 3): ExTRI2; PMID 31758234
- ZEB1 (zinc finger E-box binding homeobox 1): ExTRI2; PMID 27396340
- AURKA (aurora kinase A): ExTRI2, Pavlidis2021 (2 up, 0 down); PMID 27165742, 31474569
- CCNB1 (cyclin B1): Pavlidis2021; PMID 27165742
- SLC7A10 (solute carrier family 7 member 10): ExTRI2; PMID 34749773
- DKK1 (dickkopf Wnt signaling pathway inhibitor 1): ExTRI2 (2 up, 0 down); PMID 19093005
- CDC20 (cell division cycle 20): Pavlidis2021; PMID 27165742

Repressed targets (21):
- DLX2 (distal-less homeobox 2): ExTRI2; PMID 33574458
- NFATC4 (nuclear factor of activated T cells 4): ExTRI2; PMID 25747816
- PROM1 (prominin 1): ExTRI2; PMID 36990974, 19053060
- OLIG1 (oligodendrocyte transcription factor 1): ExTRI2, Pavlidis2021 (1 up, 2 down); PMID 23658182
- EPHA5 (EPH receptor A5): ExTRI2, Pavlidis2021 (1 up, 1 down); PMID 24803655
- QKI (QKI, KH domain containing RNA binding): ExTRI2; PMID 28790308
- EGFR (epidermal growth factor receptor): ExTRI2; PMID 28806136, 27165742
- SOX3 (SRY-box transcription factor 3): ExTRI2; PMID 37894405
- SOX11 (SRY-box transcription factor 11): ExTRI2; PMID 35301318
- DYRK1A (dual specificity tyrosine phosphorylation regulated kinase 1A): ExTRI2; PMID 25747816
- HES5 (hes family bHLH transcription factor 5): ExTRI2 (0 up, 2 down); PMID 29389974
- HES1 (hes family bHLH transcription factor 1): ExTRI2; PMID 29389974
- EPHA3 (EPH receptor A3): ExTRI2, Pavlidis2021 (1 up, 1 down); PMID 24803655
- CDKN1A (cyclin dependent kinase inhibitor 1A): ExTRI2 (0 up, 2 down); PMID 17296553, 26023283, 32483381, 31763624
- TET2 (tet methylcytosine dioxygenase 2): ExTRI2; PMID 32377393
- RCAN1 (regulator of calcineurin 1): ExTRI2; PMID 25747816
- PAX6 (paired box 6): ExTRI2 (1 up, 2 down); PMID 26023283, 25747816, 17627137, 30659230
- CSPG4 (chondroitin sulfate proteoglycan 4): ExTRI2; PMID 32331232, 17510983
- TP53 (tumor protein p53): ExTRI2 (0 up, 2 down); PMID 31763624, 33833342
- EOMES (eomesodermin): ExTRI2; PMID 30659230
- UGT8 (UDP glycosyltransferase 8): ExTRI2 (0 up, 5 down); PMID 24821492

Targets with no sign in the literature, given a positive sign by the database's default rules (24):
- CLDN11 (claudin 11): ExTRI2; PMID 29049317
- SLC32A1 (solute carrier family 32 member 1): ExTRI2; PMID 29497365
- MNX1 (motor neuron and pancreas homeobox 1): ExTRI2; PMID 26023283
- CHD7 (chromodomain helicase DNA binding protein 7): ExTRI2; PMID 26928066
- ZNF644 (zinc finger protein 644): ExTRI2; PMID 26023283
- ERBB4 (erb-b2 receptor tyrosine kinase 4): ExTRI2; PMID 16891421
- IRX3 (iroquois homeobox 3): ExTRI2; PMID 26023283
- MOBP (myelin associated oligodendrocyte basic protein): ExTRI2; PMID 29049317
- CD68 (CD68 molecule): ExTRI2; PMID 25003178
- GPR34 (G protein-coupled receptor 34): ExTRI2; PMID 27733608
- CCND1 (cyclin D1): ExTRI2; PMID 24550001
- LGR5 (leucine rich repeat containing G protein-coupled receptor 5): ExTRI2, TRRUST; PMID 23793848
- VEGFA (vascular endothelial growth factor A): ExTRI2; PMID 27367940
- SHH (sonic hedgehog signaling molecule): ExTRI2; PMID 32078657
- TNS3 (tensin 3): ExTRI2; PMID 36214451
- ZEB2 (zinc finger E-box binding homeobox 2): ExTRI2; PMID 29049317
- NRG1 (neuregulin 1): ExTRI2; PMID 16891421
- FOXO3 (forkhead box O3): ExTRI2; PMID 29664021
- ST8SIA1 (ST8 alpha-N-acetyl-neuraminide alpha-2,8-sialyltransferase 1): ExTRI2; PMID 35547747
- GPR17 (G protein-coupled receptor 17): ExTRI2; PMID 27733608
- PTCRA (pre T cell antigen receptor alpha): ExTRI2; PMID 16103065
- GLTP (glycolipid transfer protein): ExTRI2; PMID 37191854
- NKX6-2 (NK6 homeobox 2): ExTRI2; PMID 29049317
- CNP (2',3'-cyclic nucleotide 3' phosphodiesterase): ExTRI2; PMID 28989170, 16891421

Regulator: OLIG2 (oligodendrocyte transcription factor 2)
